Reaction: nifedipine (MNXM1103904) + O2 (MNXM735438) + NADPH (MNXM738702) = Oxidized nifedipine (MNXM168752) + NADP(+) (MNXM5) + H2O (WATER)
Not balanced or not checked.
Compounds:
- nifedipine (MNXM1103904; chebi:7565), C17H18N2O6, charge 0, SMILES COC(=O)C1=C(C)NC(C)=C(C(=O)OC)C1C1=C([N+](=O)[O-])C=CC=C1
- O2 (MNXM735438; chebi:15379), O2, charge 0, SMILES O=O
- NADPH (MNXM738702; chebi:57783), C21H26N7O17P3, charge -4, SMILES NC(=O)C1=CN([C@@H]2O[C@H](COP(=O)([O-])OP(=O)([O-])OC[C@H]3O[C@@H](N4C=NC5=C4N=CN=C5N)[C@H](OP(=O)([O-])[O-])[C@@H]3O)[C@@H](O)[C@H]2O)C=CC1
- Oxidized nifedipine (MNXM168752; sabiorkM:29704)
- NADP(+) (MNXM5; chebi:58349), C21H25N7O17P3, charge -3, SMILES NC(=O)C1=CC=C[N+]([C@@H]2O[C@H](COP(=O)([O-])OP(=O)([O-])OC[C@H]3O[C@@H](N4C=NC5=C4N=CN=C5N)[C@H](OP(=O)([O-])[O-])[C@@H]3O)[C@@H](O)[C@H]2O)=C1
- H2O (WATER; mnx:WATER), H2O, charge 0, SMILES [H]O[H]

The same reaction in each source database:
- SABIO-RK: H+ + NADPH + O2 + Nifedipine = H2O + NADP+ + Oxidized nifedipine

Names: unspecific monooxygenase
EC numbers: 1.14.14.1 (unspecific monooxygenase)
Source identifiers: SABIO-RK 13994
MetaNetX MNXR132524
